GCM2 inactivating mutation
KEGG variant 9247v1, Homo sapiens
Type: Loss of function
Gene: GCM2  chorion-specific transcription factor GCMb

[Variations]
- mutation R47L; ClinVar: 6091; dbSNP: rs104893959
- mutation I298Tfs; ClinVar: 64623; dbSNP: rs886037646
- mutation G63S; ClinVar: 6092; dbSNP: rs104893960

[Networks]
- CaSR-PTH signaling (nt06318)

[Diseases]
- Hypoparathyroidism (H01862)

[References]
- Bowl MR et al. Identification and characterization of novel parathyroid-specific transcription factor Glial Cells Missing Homolog B (GCMB) mutations in eight families with autosomal recessive hypoparathyroidism. Hum Mol Genet 19:2028-38 (2010) PMID:20190276
- Sticht H and Hashemolhosseini S. A common structural mechanism underlying GCMB mutations that cause hypoparathyroidism. Med Hypotheses 67:482-7 (2006) PMID:16697534
